# ZBTB24
Organism: Homo sapiens
Identifier: O43167
Protein name: Zinc finger and BTB domain-containing protein 24

Regulation collected from pathway and interaction resources:
AR (Androgen receptor) regulates transcription of ZBTB24 [HTRIdb; PMID 20610535]
Binding partners, no direction known: BACH2 [HINT, HuRI, IntAct; PMID 33961781, 32296183]; BLZF1 [HuRI, IntAct; PMID 25416956, 31515488, 32296183]; CDA [HuRI, IntAct; PMID 25416956, 32296183]; CEP70 [HuRI, IntAct; PMID 25416956, 32296183]; CEP76 [HuRI, IntAct; PMID 25416956, 32296183]; KLF15 [HuRI, IntAct; PMID 25416956, 29892012, 31515488, 32296183]; KRTAP10-8 [HuRI, IntAct; PMID 25416956, 32296183]; LDOC1 [HuRI, IntAct; PMID 25416956, 31515488, 32296183]; MDFI [HPRD, HuRI, IntAct, SPIKE; PMID 16189514, 19060904, 25416956, 32296183, 16713569]; MID2 [HuRI, IntAct; PMID 25416956, 32296183]; POGZ [HuRI, IntAct; PMID 25416956, 32296183]; TLE5 [HuRI, InnateDB; PMID 25416956]; TRIM41 [HuRI, IntAct; PMID 25416956, 32296183]; TSC22D4 [HuRI, IntAct; PMID 25416956, 32296183]; ZBTB8A [HuRI, IntAct; PMID 25416956, 32296183]; ZNF71 [HINT, HuRI, IntAct; PMID 33961781, 32296183]

Intercellular roles and location: intracellular